Immune response based on alternative complement pathway map identified from the differentially expressed proteins of the zebrafish caudal fin
Proteomic Analysis of Zebrafish Caudal Fin Regeneration. Sandeep Saxena, et al. Mol Cell Proteomics. 2012 Jun;11(6):M111.014118. PMC3433902, F4

Immune response based on alternative complement pathway map identified from the differentially expressed proteins of the zebrafish caudal fin. Proteins with red thermometer bars were identified as up-regulated during the zebrafish caudal fin regeneration.

Candidate Homo sapiens genes, from OCR of the figure and alias matching: CTPL1, CR2, ERCC8, CSH1, HSPA9, CAPG, CD46
